Automatic matches of the figure's words to Homo sapiens gene names (unchecked): CHUK, IKBKG, IKBKB, NFKBIA, TRIM72, GSK3A, GSK3B, SP1, TMPRSS13, CTNNB1, NPPA

Caption: Schematic showing the possible molecular mechanism underlying the effect of AK045171 in TAC- and Ang II-induced cardiac hypertrophy. AK045171 binds with SP1 and activates MG53 transcription. MG53 inhibits nuclear transfer of p65 and β-catenin, thereby decreasing expression of their downstream target genes, such as ANP, BNP and β-MHC.
Paper: LncRNA AK045171 protects the heart from cardiac hypertrophy by regulating the SP1/MG53 signalling pathway. Li Xu, et al. Aging (Albany NY). 2020 Feb 29;12(4):3126-3139. PMC7066930, F7
Pathway figure: Schematic showing the possible molecular mechanism underlying the effect of AK045171 in TAC- and Ang II-induced cardiac hypertrophy
